Text mining of the figure suggests these Homo sapiens genes: KIF7, SUFU, EVC

Caption: (A) Depiction of ciliary compartments where many Hh pathway components are localized. Ptch1 is found at the base of cilia, around the basal body and the pocket. Both Ptch1 and Smo are localized in the ciliary membrane. Smo interacts with the Ellis-van Creveld syndrome (EvC) membrane protein complex at the EvC Zone, located just distal to the Transition Zone and Transition Fibers. Gli and Sufu are localized at cilia tips. (B) A model for the regulation of Gli–Sufu complexes with (left) or without (right) KIF7 in the absence of Hh signal activation. Trafficking of Gli–Sufu complexes through the cilium licenses them for repressor (GliR) production, leading to inactivation of target genes in the nucleus. In the absence of KIF7, GliR production is impaired, and thus, its target genes are derepressed.
Paper: Location, location, and location: compartmentalization of Hedgehog signaling at primary cilia. Ganesh V Pusapati, et al. EMBO J. 2014 Sep 1;33(17):1852-1854. PMC4195781, F1
Pathway figure: Location, location, and location: compartmentalization of Hedgehog signaling at primary cilia
